allantoinase
EC 3.5.2.5
Class: Hydrolases > Acting on carbon-nitrogen bonds, other than peptide bonds > In cyclic amides
Systematic name: (S)-allantoin amidohydrolase

[Reaction]
(S)-allantoin + H2O = allantoate

[Reactions in KEGG]
(S)-Allantoin + H2O <=> Allantoate (R02425)

[Substrates]
(S)-allantoin; H2O

[Products]
allantoate

[Pathways]
Purine metabolism (map00230)
Metabolic pathways (map01100)
Microbial metabolism in diverse environments (map01120)

[Orthologs]
allantoinase (hpxB, K16842)
allantoinase (allB, K01466): budding yeast DAL1; Arabidopsis ALN; E. coli allB

[History]
EC 3.5.2.5 created 1961

[References]
Florkin M and Duchateau-Bosson G. Microdosage photometrique de l'allantoine en solutions pures et dans l'urine. Enzymologia 9:5-9 (1940)
